TCAP
Organism: Homo sapiens
Identifier: O15273
Protein name: Telethonin

Regulation collected from pathway and interaction resources:
1. TTN (Titin) activates TCAP [BioGRID, DIP, HINT, HPRD, IntAct, Lit-BM-17, PhosphoPoint, PhosphoSite, SIGNOR, SPIKE, Wang, iPTMnet, phosphoELM; PMID 9804419, 9817758, 16407954, 19622741, 11846417, 12446666, 15582318, 15802564, 16713295, 16962094, 9645487, 23414517, 16713569]
2. CAMK2A (Calcium/calmodulin-dependent protein kinase type II subunit alpha) acts on TCAP [HPRD, PhosphoSite, iPTMnet, phosphoELM; PMID 24280220, 32937135]
3. FBXL21P (Putative F-box/LRR-repeat protein 21) inhibits TCAP [SIGNOR; PMID 32937135]
4. GSK3B (Glycogen synthase kinase-3 beta) inhibits TCAP [PhosphoSite, SIGNOR, iPTMnet; PMID 32937135]
5. PRKD1 (Serine/threonine-protein kinase D1) acts on TCAP [HPRD, PhosphoSite, REACH, Sparser, iPTMnet, phosphoELM; PMID 24280220]
6. Phosphorylation at Ser157 by TTN [HPRD, KEA, PhosphoSite, SIGNOR, phosphoELM; PMID 9804419]; GSK3B [PhosphoSite, SIGNOR; PMID 32937135]; PRKD1 [HPRD, PhosphoSite, REACH, Sparser, phosphoELM; PMID 24280220]; CAMK2A [HPRD, PhosphoSite, phosphoELM]
7. Phosphorylation at Ser161 by PRKD1 [HPRD, PhosphoSite, REACH, Sparser; PMID 24280220]; GSK3B [PhosphoSite]; CAMK2A [HPRD, PhosphoSite]
8. Binding partners, no direction known: ATXN1 [HPRD, IntAct, Lit-BM-17, SPIKE; PMID 16713569, 23414517, 32814053]; CBX5 [HINT, HuRI, IntAct; PMID 33961781, 32296183]; CSRP3 [HINT, IntAct; PMID 15582318, 24860983]; HSPA8 [HINT, IntAct; PMID 33961781, 23414517]; LAMTOR5 [HuRI, IntAct; PMID 23414517, 32296183]; MDM2 [HINT, HPRD, Lit-BM-17; PMID 16678796, 23414517]; MYOZ1 [HPRD, SPIKE; PMID 10984498, 16713569]; TRIM63 [HINT, Lit-BM-17, SPIKE; PMID 15967462, 18157088]; TTC19 [HuRI, IntAct; PMID 23414517, 32296183]

Intercellular roles and location: intracellular